MNXR173538: alpha-carotene,hydrogen-donor:oxygen oxidoreductase (3'-hydroxylating)

Reaction: AH2 (MNXM1102421) + (6'R)-beta,epsilon-carotene (MNXM731660) + O2 (MNXM735438) = A (MNXM35) + alpha-cryptoxanthin (MNXM735277) + H2O (WATER)
Not balanced or not checked.
Compounds:
- AH2 (MNXM1102421; seedM:cpd11610)
- (6'R)-beta,epsilon-carotene (MNXM731660; chebi:35147), C40H56, charge 0, SMILES CC1=CCCC(C)(C)[C@H]1/C=C/C(C)=C/C=C/C(C)=C/C=C/C=C(C)/C=C/C=C(C)/C=C/C1=C(C)CCCC1(C)C
- O2 (MNXM735438; chebi:15379), O2, charge 0, SMILES O=O
- A (MNXM35; chebi:13193), H4*, charge 0, SMILES [H][*]([H])([H])[H]
- alpha-cryptoxanthin (MNXM735277; metacycM:CPD-7421), C40H56O, charge 0, SMILES CC1=C[C@@H](O)CC(C)(C)C1/C=C/C(C)=C/C=C/C(C)=C/C=C/C=C(C)/C=C/C=C(C)/C=C/C1=C(C)CCCC1(C)C
- H2O (WATER; mnx:WATER), H2O, charge 0, SMILES [H]O[H]
EC numbers: 1.14.99.45 (Transferred entry: 1.14.14.158)

The same reaction in each source database:
- ModelSEED rxn15705 (alpha-carotene,hydrogen-donor:oxygen oxidoreductase (3'-hydroxylating); R07850): O2 + alpha-Carotene + AH2 = H2O + A + alpha-Cryptoxanthin
